Organism: Homo sapiens
Location: Lysosome membrane; Multi-pass membrane protein
General function: Involved in transmembrane transport
Specific function: Primary solute translocator for anionic substances; particularly it is a free sialic acid transporter in the lysosomes (Probable)
Domains: MFS_1 (PF07690)

Associated metabolites:
Sodium

Pathways:
Amino Sugar Metabolism (SMP00045); G(M2)-Gangliosidosis: Variant B, Tay-sachs disease (SMP00534); Salla Disease/Infantile Sialic Acid Storage Disease (SMP00240); Sialuria or French Type Sialuria (SMP00216); Tay-Sachs Disease (SMP00390)

Gene Ontology:
Process: transmembrane transport; transport; establishment of localization

References:
PMID 14574404, PMID 14702039, PMID 15489334, PMID 17897319, PMID 11751519, PMID 10581036, PMID 10947946, PMID 12794687

Protein: Sialin (gene SLC17A5, UniProt Q9NRA2, HMDBP02797, locus 6q14-q15); also called AST, Membrane glycoprotein HP59, Sodium/sialic acid cotransporter, Solute carrier family 17 member 5